Organism: Shewanella putrefaciens CN-32
Source: RegPrecise 3
Regulator type: Transcription factor
Regulation mode: activator (repressor)
Size: 1 genes in 1 operons
Method: comparative genomics reconstruction; positions are relative to the first gene's start codon

Regulated operons:
Operon putA
  Site: ATTGTATACAAA at -74 (score 5.4)
  putA (Sputcn32_3099): Proline dehydrogenase (EC 1.5.99.8) (Proline oxidase) / Delta-1-pyrroline-5-carboxylate dehydrogenase (EC 1.5.1.12)

Regulon: HypR regulon
Biological process: Proline and 4-hydrohyproline utilization
Effector: Proline; 4-hydroxyproline
Regulator family: GntR/Others
Regulator locus tag: Sputcn32_2354
Regulog: HypR - Shewanellaceae
